Relations of Homo sapiens YWHAG in HumanCyc, through Pathway Commons
These relations were computed from reaction records, so a cited paper may support only one of the underlying steps.

YWHAG catalyses a step that follows the step catalysed by OGA [PMID 11788610].